Caption: Schematic illustration of secretin receptor signaling in GnRH neurons. Secretin activates cAMP/PKA/nNOS pathway and generates NO that binds to its presynaptic receptor, sGC, located in the GABAergic terminals. This signaling process increases the release of GABA, therefore, facilitates the synaptic inputs to GnRH neurons via GABAA-receptor. AC, adenylate cyclase; cAMP, cyclic adenosine monophosphate; Gαs, Gβ, Gγ, G-protein subunits; GABAA-R, GABAA-receptor; PTX, picrotoxin, selective GABAA-receptor blocker; PKA, protein kinase A; KT5720, protein kinase A inhibitor; nNOS, neuronal nitric oxide synthase; NPLA, nNOS inhibitor; GDP-β-S,G-protein inhibitor; sGC, soluble guanylyl cyclase, NO receptor. Red lines depict inhibitory actions, green arrows refer to the signal transduction pathway resulting in excitatory action of NO.
Paper: Secretin Regulates Excitatory GABAergic Neurotransmission to GnRH Neurons via Retrograde NO Signaling Pathway in Mice. Veronika Csillag, et al. Front Cell Neurosci. 2019;13:371. PMC6716020, F5
Pathway figure: Secretin receptor signaling in GnRH neurons
